Pathway: L-methionine biosynthesis via de novo pathway
Organism: Salmonella paratyphi A (strain AKU_12601)

Class: Amino-acid biosynthesis

Sub-pathway: L-methionine from L-homocysteine (MetE route)
Step 1 of 1: 5-methyltetrahydropteroyltriglutamate--homocysteine methyltransferase, gene metE (SSPA3544), UniProt B5BIX4, EC 2.1.1.14
  5-methyltetrahydropteroyltri-L-glutamate + L-homocysteine = tetrahydropteroyltri-L-glutamate + L-methionine [RHEA:21196]
  Cofactors: Zn(2+)
  Function: Catalyzes the transfer of a methyl group from 5-methyltetrahydrofolate to homocysteine resulting in methionine formation.
  Evidence for the pathway: by sequence model

Sub-pathway: O-succinyl-L-homoserine from L-homoserine
Step 1 of 1: Homoserine O-succinyltransferase, gene metAS (SSPA3730), UniProt B5BJS7, EC 2.3.1.46
  L-homoserine + succinyl-CoA = O-succinyl-L-homoserine + CoA [RHEA:22008]
  Location: Cytoplasm
  Function: Transfers a succinyl group from succinyl-CoA to L-homoserine, forming succinyl-L-homoserine.
  Evidence for the pathway: by sequence model
